Pathway figure: TOR signaling never gets old: Aging, longevity and TORC1 activity
Paper: TOR signaling never gets old: Aging, longevity and TORC1 activity. Daniel S. Evans, et al. Ageing Res Rev. ;10(2):225-237. PMC2943975, F1
Possible Homo sapiens genes, matched automatically to the figure's text: HIF1A, VHL, ARNT, TSC2, TSC1, RHEB, STRADA, MTOR, MLST8, EEF2K, PDCD4, EIF4E, EIF4B, EEF2

Caption: The signaling core of the Tor pathway integrates the activity of growth factor signaling like insulin and wnt, hypoxia, energy stress and amino acid sufficiency to regulate translation initiation. The individual signaling modules survey the intra- and extracellular environment for their particular stimuli, and relay their signal to key components of the Tor signaling core, Tsc2 and the Tor complex 1 (TORC1). Among other processes, Tor regulates the biosynthetic capacity of the cell by controlling translational initiation. For species-dependent differences, please see main text.
